2-Phosphoglycolate
KEGG compound C00988
Also called: Phosphoglycolic acid

## Properties
Formula: C2H5O6P
Exact mass: 155.9824
Mol weight: 156.03

## Reactions
2-Phosphoglycolate + H2O <=> Glycolate + Orthophosphate (R01334, EC 3.1.3.18)
D-Ribulose 1,5-bisphosphate + Oxygen <=> 3-Phospho-D-glycerate + 2-Phosphoglycolate (R03140, EC 4.1.1.39)

## Pathways
Glyoxylate and dicarboxylate metabolism (map00630)
Metabolic pathways (map01100)
Biosynthesis of secondary metabolites (map01110)
Carbon metabolism (map01200)

## Modules
Photorespiration (M00532)

## Cross-references
PubChem: 4234
ChEBI: 17150
KNApSAcK: C00007561
PDB-CCD: PGA[PDBj]
3DMET: B00215
NIKKAJI: J631.157A
